Relations of Homo sapiens KCNB1 in Comparative Toxicogenomics Database, through Pathway Commons
Pathway Commons computed the links between genes from records about chemicals. Many just mean that two genes share a chemical or a treatment in the cited papers.

KCNB1 has its expression controlled by INS [PMID 28628672]; NOG [PMID 27188386].
KCNB1 is affected by 2,2',4,4'-Tetrabromodiphenyl ether [PMID 19095052]; 2,3,7,8-tetrachlorodibenzodioxine [PMID 20106945, 22298810, 26159488]; 3-isobutyl-1-methyl-7H-xanthine [PMID 28628672]; Arsenic [PMID 25304211]; CGP 52608 [PMID 28238834]; L-ascorbic acid [PMID 16443354]; Licochalcone B [PMID 33647349]; N(alpha)-methyl-L-tryptophan [PMID 31054353]; aflatoxin B1 [PMID 27153756]; all-trans-retinoic acid [PMID 16443354, 21934132]; amphotericin B [PMID 28534445]; aristolochic acid A [PMID 33212167]; atrazine [PMID 22378314]; benzo[a]pyrene [PMID 20106945, 27901495]; bis(2-ethylhexyl) phthalate [PMID 31163220]; cisplatin [PMID 27392435]; cyclosporin A [PMID 20106945]; dexamethasone [PMID 25047013, 28628672]; dorsomorphin [PMID 27188386]; doxorubicin [PMID 29803840]; endosulfan [PMID 26159488]; formaldehyde [PMID 27905399]; indometacin [PMID 28628672]; medroxyprogesterone acetate [PMID 20843944]; methylmercury chloride [PMID 28001369].
KCNB1 is affected by mono(2-ethylhexyl) phthalate [PMID 36695872]; nickel atom [PMID 25583101]; phenylmercury acetate [PMID 26272509, 27188386]; silicon dioxide [PMID 25895662]; trichostatin A [PMID 24935251]; valproic acid [PMID 23179753, 24383497, 25979313, 26272509, 27188386, 28001369 and 1 more].
KCNB1 is in a complex with RORA.